TRE1 (SGD:S000006097)
Organism: Saccharomyces cerevisiae S288C
Type: Gene Ontology causal activity model

Annotated activities:
- TRE1 has no recorded molecular function [no data found: GO_REF:0000015]
- TRE1 acts in protein transport to vacuole involved in ubiquitin-dependent protein catabolic process via the multivesicular body sorting pathway [genetic interaction: PMID 19369420]
Other statements:
- TRE1 (located in fungal-type vacuole) [direct assay: PMID 16456538]